Data on one enzyme class from the literature (BRENDA) (part 3 of 3)

Molecular weight:
- 180000 Da (gel filtration); Limosilactobacillus reuteri [Talarico 1990]
- 328000 Da (gel filtration); Klebsiella pneumoniae [Johnson 1987]
- 331000 Da (gel filtration, sedimentation coefficient); Citrobacter freundii [Daniel 1995]
- 336000 Da; Klebsiella pneumoniae [Jiang 2016]
- 347000 Da; Citrobacter freundii [Jiang 2016]
- 350000 Da; Levilactobacillus brevis [Jiang 2016]
- 355000 Da; Pantoea agglomerans [Jiang 2016]
- 355000 Da (gel filtration); Levilactobacillus brevis, Lentilactobacillus buchneri [Veiga-da-Cunha 1992]
- 384200 Da; Clostridium butyricum [Jiang 2016]
- 384200 Da (gel filtration); Clostridium butyricum [Malaoui 2000]
- 38500 Da; Pantoea agglomerans [Jiang 2016]
- 387000 Da; Klebsiella pneumoniae [Jiang 2016]
- 41500 Da; Klebsiella pneumoniae [Jiang 2016]
- 415000 Da (sequence analysis); Klebsiella pneumoniae [Marcal 2009]
- 41544 Da (x * 41544, sequence calculation); Klebsiella pneumoniae [Marcal 2007]
- 42000 Da; Levilactobacillus brevis [Qi 2016]
- 42000 Da (4 * 42000, SDS-PAGE); Limosilactobacillus reuteri [Talarico 1990]
- 42000 Da (x * 42000); Klebsiella pneumoniae, Clostridium butyricum [Jiang 2016]
- 42000 Da (x * 42000 + x * 46000, SDS-PAGE); Levilactobacillus brevis, Lentilactobacillus buchneri [Veiga-da-Cunha 1992]
- 42000 Da (x * 42000, SDS-PAGE); Citrobacter freundii [Qi 2013]
- 42000 Da (x * 42000, recombinant enzyme, SDS-PAGE); Klebsiella pneumoniae [Fenghuan 2005]
- 42200 Da (2 * 42200, calculated, 2 * 43000, SDS-PAGE of recombinant His-tagged protein); Oenococcus oeni [Elleuche 2013]
- 43000 Da; Citrobacter freundii [Qi 2014]
- 43000 Da (2 * 42200, calculated, 2 * 43000, SDS-PAGE of recombinant His-tagged protein); Oenococcus oeni [Elleuche 2013]
- 43000 Da (gel filtration and PAGE); Aquifex aeolicus [Jeyakanthan 2010]
- 43400 Da; Citrobacter freundii [Jiang 2016]
- 43400 Da (8 * 43400, SDS-PAGE); Citrobacter freundii [Daniel 1995]
- 440000 Da (PAGE); Clostridium pasteurianum [Luers 1997]
- 440000 Da (recombinant His6-tagged enzyme, gel filtration); Citrobacter freundii [Qi 2014]
- 446000 Da (dynamic light scattering analysis of the purified protein in solution); Klebsiella pneumoniae [Marcal 2009]
- 45000 Da (6 * or 8 * 45000, SDS-PAGE); Klebsiella pneumoniae [Johnson 1987]
- 46000 Da (x * 42000 + x * 46000, SDS-PAGE); Levilactobacillus brevis, Lentilactobacillus buchneri [Veiga-da-Cunha 1992]
- 74000 Da (gel filtration); Oenococcus oeni [Elleuche 2013]

pH optimum:
- 10 (alcohol oxidation); Klebsiella pneumoniae [Jiang 2016]
- 10.5 (oxidation of alcohol); Citrobacter freundii [Qi 2013]
- 11 (maximum oxidation activity); Clostridium butyricum [Yun 2018]
- 6.2 (3-hydroxypropanal + NADH); Limosilactobacillus reuteri [Talarico 1990]
- 6.6 (aldehyde reduction); Clostridium pasteurianum, Levilactobacillus brevis, Clostridium butyricum, Lentilactobacillus buchneri, Limosilactobacillus reuteri [Jiang 2016]
- 6.6 (reduction of NAD+); Levilactobacillus brevis, Lentilactobacillus buchneri [Veiga-da-Cunha 1992]
- 7 (aldehyde reduction); Klebsiella pneumoniae [Lama 2015]
- 7 (propane-1,3-diol + NAD+); Limosilactobacillus reuteri [Talarico 1990]
- 7.5 (aldehyde reduction); Levilactobacillus brevis [Qi 2016]
- 7.7; Citrobacter freundii [Jiang 2016]
- 7.8; Pantoea agglomerans [Jiang 2016]
- 8 (reduction of aldehyde); Citrobacter freundii [Qi 2013]
- 8 (reduction of aldehydes); Oenococcus oeni [Elleuche 2013]
- 9 (alcohol oxidation); Clostridium pasteurianum, Lentilactobacillus buchneri, Limosilactobacillus reuteri, Klebsiella pneumoniae [Jiang 2016, Lama 2015]
- 9 (assay at); Klebsiella pneumoniae, Clostridium butyricum [Johnson 1987, Nemeth 2003, Gonzalez-Pajuelo 2006, Nemeth 2008]
- 9 (maximum reduction activity); Clostridium butyricum [Yun 2018]
- 9 (oxidation of NADH); Levilactobacillus brevis, Lentilactobacillus buchneri [Veiga-da-Cunha 1992]
- 9 (oxidation of alcohols); Oenococcus oeni [Elleuche 2013]
- 9.07 (3-hydroxypropanal + NADH); Clostridium butyricum [Malaoui 2000]
- 9.1 (alcohol oxidation); Clostridium butyricum [Jiang 2016]
- 9.5 (alcohol oxidation); Levilactobacillus brevis, Klebsiella pneumoniae [Qi 2016, Jiang 2016]
- 9.5 (recombinant enzyme); Klebsiella pneumoniae [Fenghuan 2005]
- 9.7 (assay at); Klebsiella pneumoniae [Lin 2005]
- 9.72 (propane-1,3-diol + NADH); Clostridium butyricum [Malaoui 2000]

pH range:
- 5-9.5 (activity range, aldehyde reduction, profile overview); Klebsiella pneumoniae [Lama 2015]
- 6-10 (activity range, aldehyde reduction, profile overview); Levilactobacillus brevis [Qi 2016]
- 7 (less than 10% of maximum activity for oxidation reaction); Citrobacter freundii [Qi 2013]
- 7-8.5 (more than 80% of maximum activity for reduction of aldehyde); Citrobacter freundii [Qi 2013]
- 7-9; Klebsiella pneumoniae [Hao 2008b]
- 8-10 (activity range, alcohol oxidation, profile overview); Klebsiella pneumoniae [Lama 2015]
- 8-10.5 (activity range, alcohol oxidation, profile overview); Levilactobacillus brevis [Qi 2016]

Temperature optimum:
- 25 °C (alcohol oxidation); Levilactobacillus brevis [Qi 2016]
- 25 °C (assay at); Klebsiella pneumoniae [Johnson 1987, Nemeth 2003, Wang 2007, Nemeth 2008]
- 25 °C (oxidation of alcohol); Citrobacter freundii [Qi 2013]
- 30 °C; Klebsiella pneumoniae [Jiang 2016]
- 30 °C (maximum oxidation activity); Clostridium butyricum [Yun 2018]
- 30 °C (recombinant enzyme); Klebsiella pneumoniae [Fenghuan 2005]
- 37 °C; Pantoea agglomerans, Levilactobacillus brevis, Clostridium butyricum, Citrobacter freundii [Jiang 2016]
- 37 °C (aldehyde reduction); Levilactobacillus brevis, Klebsiella pneumoniae [Qi 2016, Lama 2015]
- 37 °C (assay at); Limosilactobacillus reuteri [Talarico 1990]
- 37 °C (maximum reduction activity); Clostridium butyricum [Yun 2018]
- 37 °C (reduction of aldehyde); Citrobacter freundii [Qi 2013]
- 50-60 °C; Oenococcus oeni [Elleuche 2013]
- 55 °C; Klebsiella pneumoniae [Jiang 2016]
- 55 °C (alcohol oxidation); Klebsiella pneumoniae [Lama 2015]

Temperature range:
- 15-40 °C (activity range, aldehyde reduction, profile overview); Levilactobacillus brevis [Qi 2016]
- 25-45 °C (activity range, alcohol oxidation, profile overview); Levilactobacillus brevis [Qi 2016]
- 30-55 °C (over 80% of maximal activity within this range, aldehyde reduction, profile overview); Klebsiella pneumoniae [Lama 2015]
- 30-65 °C (over 60% of maximal activity within this range, alcohol oxidation, profile overview); Klebsiella pneumoniae [Lama 2015]

pI:
- 5.2 (calculated); Oenococcus oeni [Elleuche 2013]
- 5.9 (sequence calculation); Klebsiella pneumoniae [Marcal 2007]

pH stability:
- PDOR is more stable in acid buffer than in alkaline condition; Levilactobacillus brevis [Qi 2016]
- 6-10 (purified recombinant His-tagged enzyme, 50% activityy remaining after 1 h and inactivation aafter 5 h at pH 6.0, 50% activity remaining after 3 h and 30% after 5 h at pH 7.5, inactivation after 1 h at pH 10.0); Levilactobacillus brevis [Qi 2016]
- 6-7 (most stable within this range); Oenococcus oeni [Elleuche 2013]

Thermal stability:
- 15-45 °C (purified recombinant His-tagged enzyme, 50% activity remaining after 3 h and 30% after 5 h at 30-37°C, inactivation after 2 h at 45°C); Levilactobacillus brevis [Qi 2016]
- 37 °C (60% of enzyme relative activity remain after a 2h incubation at 37°C); Levilactobacillus brevis [Qi 2016]
- 50 °C (60 min, inactivation); Oenococcus oeni [Elleuche 2013]

Stability:
- -20°C, Mn2+-DTT-HEPES buffer, stable for 3 days, 82% loss of activity after 3 weeks; Klebsiella pneumoniae [Johnson 1987]

Oxidation stability:
- inactivated by oxidation during aerobic metabolism; Klebsiella pneumoniae [Johnson 1987]

Crystal structure:
- by vapor diffusion in sitting drops at 20°C, at 2.7 A resolution. The enzyme shows a decameric structure, formed by a pentamer of dimers, which is the catalytic form of the enzyme. Dimers are associated by strong ionic interactions that are responsible for the highly stable in vivo packing of the enzyme. The decameric arrangement is related to the cooperativity between monomers; Klebsiella pneumoniae [Marcal 2009]
- homology modeling with cofactors NADH and NADPH; Klebsiella pneumoniae [Ma 2010b]
- purified recombinant His-tagged enzyme, sitting-drop vapour diffusion, 22°C, 0.0015 ml of 55 mg/ml protein in 50 mM HEPES, pH 7.4, 150 mM NaCl, 1 mM MnCl2 and 2 mM DTT, is mixed with an equal volume of reservoir solution containing 0.1 M MES, pH 6.5, with 12% w/v PEG 20000, and 10 mM CaCl2, 8-24 h, X-ray diffraction structure determination and analysis at 2.7 A resolution; Klebsiella pneumoniae [Marcal 2007]
- purified recombinant His-tagged protein in 20 mM Tris, pH 7.9, 150 mM NaCl, 0.25 mM TCEP, by nandroplet vapour diffusion method, cyrstallization buffer contains 20% PEG 300, 5% w/v PEG 8000, 10% glycerol, and 0.1 M Tris-HCl, pH 8.5, X-ray diffraction structure determination and analysis at 1.3 A resolution, modeling of 2 enzyme molecules, residues 1-359, complexed with 2 molecules of NADP+, 2 ions of Fe2+, 2 molecules of Tris, and 895 water molecules; Thermotoga maritima [Schwarzenbacher 2003]
- selenomethionine-labeled protein, to 2.4 A resolution. space group P32; Aquifex aeolicus [Jeyakanthan 2010]
- to 3.2 A resolution. The electron density map around the active site shows no sign of a bound co-factor, but the active site metal could be located and identified as Ni2+; Oenococcus oeni [Elleuche 2013]

Cloning:
- a synthetic pathway 1,3-propanediol production pathway is introduced in recombinant Escherichia coli consisting of glycerol dehydratase complex (dhaB123) and glycerol dehydratase reactivation factors (gdrAB) from Klebsiella pneumoniae and 1,3-propanediol oxidoreductase isoenzyme (yqhD) from Escherichia coli; Klebsiella pneumoniae [Durgapal 2014]
- all genes of the dha regulon, including the gene for 1,3-propanediol oxidoreductase of Klebsiella pneumoniae mobilized by the plasmid RP4:mini Mu and transferred to Escherichia coli; Klebsiella pneumoniae [Sprenger 1989]
- expressed in Escherichia coli BL21 cells; Clostridium butyricum [Yun 2018]
- expression in Clostridium acetobutylicum mutant strain DG1 from plasmid pSPD5, subcloning in Escherichia coli; Clostridium butyricum [Gonzalez-Pajuelo 2006]
- expression in Escherichia coli; Clostridium pasteurianum, Aquifex aeolicus, Oenococcus oeni, Citrobacter freundii [Luers 1997, Jeyakanthan 2010, Elleuche 2013, Qi 2013]
- gene dhaT, cloning from genomic DNA, DNA sequence determination, inducible high-level expression of the mostly soluble enzyme in Escherichia coli strain BL21(DE3); Klebsiella pneumoniae [Fenghuan 2005]
- gene dhaT, DNA and amino acid sequence determination and analysis, sequence comparisons; Klebsiella pneumoniae [Hao 2008a]
- gene dhaT, DNA and amino acid sequence determination and analysis, sequence comparisons, recombinant expression of His-tagged enzyme in Escherichia coli strain JM109; Levilactobacillus brevis [Qi 2016]
- gene dhaT, DNA and amino acid sequence determination and analysis, sequence comparisons, recombinant expression of His-tagged enzyme in YqhD-deficient Escherichia coli strain BL21(DE3); Klebsiella pneumoniae [Lama 2015]
- gene dhaT, expression of the N-terminally His-tagged in Escherichia coli strain BL21(DE3); Klebsiella pneumoniae [Marcal 2007]
- gene dhaT, high level co-expression of the 1,3-PD oxidoreductase with glycerol dehydratase, encoded by gene dhaB, and glycerol dehydratase reactivating factor, encoded by gene gdrAB, in Escherichia coli strain BL21 (DE3) using two incompatible plasmids, fed-batch fermentation of recombinant bacteria. The NADPH-linked alcohol dehydrogenase, which is encoded by yqhD, a gene from Escherichia coli, can non-specifically catalyze 3-hydroxypropionaldehyde converting to 1,3-propanediol with sufficient activity, overview; Klebsiella pneumoniae [Wang 2007]
- gene dhaT, part of the dha regulon, genetic structure, overview. Coexpressions of the PDOR and GDHt from gene dhaB in Klebsiella pneumoniae result in an increase of molar yield from 50.6-64.0% of 1,3-propanediol; Clostridium butyricum [Jiang 2016]
- gene dhaT, part of the dha regulon, genetic structure, recombinant expression in Escherichia coli; Citrobacter freundii, Clostridium perfringens, Thermotoga maritima [Jiang 2016]
- gene dhaT, part of the dha regulon, recombinant expression in Escherichia coli; Klebsiella pneumoniae, Pantoea agglomerans, Clostridium pasteurianum, Levilactobacillus brevis, Lentilactobacillus buchneri, Limosilactobacillus reuteri [Jiang 2016]
- gene dhaT, recombinant expression of His6-tagged enzyme in Escherichia coli strain BL21(DE3); Citrobacter freundii [Qi 2014]
- gene TM0920, expression of soluble N-terminally MGSDKIHHHHHH-tagged selenomethionine-labeled enzyme in Escherichia coli methionine auxotrophic strain DL41; Thermotoga maritima [Schwarzenbacher 2003]
- genes for the production of propane-1,3-diol in Clostridium butyricum, dhaB1 and dhaB2, which encode the vitamin B12-independent glycerol dehydratase DhaB1 and its activating factor, DhaB2, respectively, tandemly arrayed with the Escherichia coli yqhD gene, which encodes the 1,3-propanediol oxidoreductase isoenzyme YqhD. Heterologous expression of the propane-1,3-diol operon under the control of the temperature-sensitive lambda phage PLPR promoter regulated by the cIts857 repressor, from plasmid pDY220, in Escherichia coli K-12 ER2925; Escherichia coli [Tang 2009]
- overexpression in Escherichia coli; Citrobacter freundii [Daniel 1995]
- overexpression of gene dhaT encoding PDOR (from vector pETPkan-dhaT) and transformed into Klebsiella pneumoniae; Klebsiella pneumoniae [Ma 2010a]
- plasmid including Escherichia coli yqhD introduced into Klebsiella pneumoniae AK mutant strain defective in in 1,3-PD oxidoreductase activity (DhaT); Escherichia coli [Seo 2009b]
- plasmid pUC18K-dhaT transformed into Klebsiella pneumoniae KG1; Klebsiella pneumoniae [Zhao 2009b]
- plasmids pUC18 K-dhaT and pUC18 K-gdh, carrying the genes dhaT encoding PDOR and gdh encoding glycerol dehydrogenase, respectively, transformed into a propane-1,3-diol native producer Klebsiella pneumoniae KG1; Klebsiella pneumoniae [Zhao 2009a]
- recombinant plasmids containing dhaT expressed in Klebsiella pneumoniae Cu, and the mutant strains AK and AR; Klebsiella pneumoniae [Seo 2009a]
- the dhaD gene encoding glycerol dehydrogenase (GDH) and dhaT gene encoding 1,3-propanediol oxidoreductase (PDOR) inserted into pTD plasmid and overexpressed in Klebsiella pneumoniae ACCC 10082; Klebsiella pneumoniae [Chen 2009]
- the dhaT gene coding for 1,3-PD dehydrogenase inserted into vector pET-YSBLIC and transformed into Escherichia coli BL21(DE3); Klebsiella pneumoniae [Marcal 2009]

Purification:
- by centrifugation, nickel affinity column and gel filtration; Klebsiella pneumoniae [Marcal 2009]
- Ni-NTA column chromatography; Clostridium butyricum [Yun 2018]
- recombinant His-tagged enzyme 7.1-7.3fold from Escherichia coli strain JM109 by nickel affinity chromatography and gel filtration; Levilactobacillus brevis [Qi 2016]
- recombinant His-tagged enzyme from Escherichia coli strain BL21(DE3) by nickel affinity chromatography and gel filtration; Klebsiella pneumoniae [Marcal 2007]
- recombinant His6-tagged enzyme from Escherichia coli strain BL21(DE3) by nickel affinity chromatography and gel filtration; Citrobacter freundii [Qi 2014]
- recombinant protein; Aquifex aeolicus [Jeyakanthan 2010]
- recombinant soluble enzyme from Escherichia coli strain BL21(DE3); Klebsiella pneumoniae [Fenghuan 2005]
- recombinant tagged selenomethionine-labeled enzyme from Escherichia coli by nickel affinity, ion exchange, and gel filtration chromatography and ultrafiltration; Thermotoga maritima [Schwarzenbacher 2003]
- soluble recombinant His-tagged enzyme 6.6-6.7fold from Escherichia coli strain BL21(DE3) by nickel affinity chromatography and gel filtration to homogeneity; Klebsiella pneumoniae [Lama 2015]

Application:
- industry (development of an economical and eco-friendly biological process for the production of propane-1,3-diol from renewable resources by construction of a novel operon including YqhD); Escherichia coli [Tang 2009]
- synthesis (Escherichia coli is engineered to produce 1,3-propanediol from glycerol, an inexpensive carbon source. This is done by introducing a synthetic 1,3-propanediol production pathway in recombinant Escherichia coli consisting of glycerol dehydratase complex (dhaB123) and glycerol dehydratase reactivation factors (gdrAB) from Klebsiella pneumoniae and 1,3-propanediol oxidoreductase isoenzyme (yqhD) from Escherichia coli. When 10 mM succinate is added to the medium, the titer of 1,3-propanediol and the glycerol consumption increase to 9.9 and 23.84 g/l, respectively. In addition, the ratio of NADH to NAD+ increases by 43%. Succinate addition is a promising route for the biotechnological production of NADH-dependent microbial metabolites); Klebsiella pneumoniae [Durgapal 2014]
- synthesis (Klebsiella pneumoniae is used for production of 1,3-propanediol by the enzyme which is utilized in plastic industry); Klebsiella pneumoniae [Nemeth 2003]
- synthesis (NADH-dependent 1,3-propanediol oxidoreductase is a key enzyme for the production of 1,3-propanediol in soluble cell extract. Klebsiella pneumoniae J2B shows a high potential for the production of 1,3-propanediol from glycerol. Optimization of the culture conditions and the elimination of lactate synthesis improves 1,3-propanediol production significantly); Klebsiella pneumoniae [Durgapal 2014]
- synthesis (constitutive overexpression of 1,3-PD oxidoreductase in Klebsiella pneumoniae leads to a nearly 3fold decrease in peak level of the intermediary metabolite 3-hydroxypropionaldehyde and an increase of 16.5% in yield of 1,3-propanediol with respect to the wild-type strain); Klebsiella pneumoniae [Ma 2010a]
- synthesis (expression of the yqhD gene, encoding 3-propanediol oxidoreductase isoenzyme from Escherichia coli and the dhaT gene, encoding 3-propanediol oxidoreductase from Klebsiella pneumoniae individually and concomitantly in Klebsiella pneumoniae using the double tac promoter expression plasmid pEtac-dhaT-tac-yqhD. The three resultant recombinant strains show that the peak values for 3-hydroxypropionaldehyde production in broth of the three recombinant strains are less than 25% of that of the parent strain. Expression of dhaT reduces formation of by-products ethanol and lactic acid and increases molar yield of 1,3-propanediol slightly, while expression of yqhD does not enhance molar yield of 1,3-propanediol, but increases ethanol concentration in broth as NADPH participation in transforming 3-hydroxypropionaldehyde to 1,3-propanediol allows more cellular NADH to be used to produce ethanol. Co-expression of both genes therefore decreases by-products and increases the molar yield of 1,3-propanediol by 11.8%, by catalyzing 3-hydroxypropionaldehyde conversion to 1,3-propanediol using the two cofactors NADH and NADPH); Escherichia coli, Klebsiella pneumoniae [Zhuge 2010]
- synthesis (genetic engineering of Klebsiella pneumoniae for production of 1.3-propanediol from glycerol. Constitutive expression of the dhaT gene alone gives the highest yield, fed-batch fermentation results in efficient production of 1,3-propanediol from either pure or crude glycerol, without by-product formation); Klebsiella pneumoniae [Oh 2013]
- synthesis (the enzyme can be used for 1,3-propandiol synthesis for use in resaerch and industrial applications, especially in biodiesel industry, but also as a monomer for polycondensation to manufacture plastics with special properties, i.e., polyesters, polyethers, polyurethanes, and polytrimethylene terephthalate as a monomer for cyclic compounds, and as a polyglycol-type lubricant); Klebsiella pneumoniae, Pantoea agglomerans, Clostridium pasteurianum, Levilactobacillus brevis, Clostridium butyricum, Citrobacter freundii, Lentilactobacillus buchneri, Clostridium perfringens, Thermotoga maritima, Limosilactobacillus reuteri [Jiang 2016]
- synthesis (the enzyme is useful in 1,3-propanediol production from glycerol, a byproduct in biodiesel production, by an enzymatic bioconversion in a membrane reactor in which the NAD+ coenzyme can be regenerated, mathematical description and modelling of the system, overview); Klebsiella pneumoniae [Nemeth 2008]

Enzyme: EC 1.1.1.202: 1,3-propanediol dehydrogenase.
Names used:
- (NADH)-linked 1,3-PD oxidoreductase; Klebsiella pneumoniae [Ma 2010a]
- 1,3-PD dehydrogenase; Klebsiella pneumoniae, Clostridium butyricum [Marcal 2009, Apiwatanapiwat 2018]
- 1,3-PD oxidoreductase; Klebsiella pneumoniae, Escherichia coli [Wang 2007, Seo 2009a, Seo 2009b, Zhao 2009a]
- 1,3-PD-DH; Klebsiella pneumoniae [Marcal 2007]
- 1,3-PDDH; Clostridium butyricum [Apiwatanapiwat 2018]
- 1,3-Pdiol dehydrogenase; Clostridium butyricum [Gonzalez-Pajuelo 2006]
- 1,3-propanediol oxidoreductase; Klebsiella pneumoniae, Escherichia coli, Citrobacter freundii [Zheng 2004, Nemeth 2003, Lin 2005, Fenghuan 2005, Tang 2009, Seo 2009b, Zhao 2009a, Chen 2009, Hao 2008b, Lama 2015, Qi 2014]
- 1,3-propanediol-oxidoreductase; Klebsiella pneumoniae [Nemeth 2003]
- 1,3-propanediol-oxydoreductase; Klebsiella pneumoniae, Pantoea agglomerans, Clostridium pasteurianum, Levilactobacillus brevis, Clostridium butyricum, Citrobacter freundii, Lentilactobacillus buchneri, Clostridium perfringens, Thermotoga maritima, Limosilactobacillus reuteri [Jiang 2016]
- ADH3; Oenococcus oeni [Elleuche 2013]
- DhaT; Klebsiella pneumoniae, Oenococcus oeni, Citrobacter freundii, Levilactobacillus brevis, Pantoea agglomerans, Clostridium pasteurianum, Clostridium butyricum, Lentilactobacillus buchneri, Clostridium perfringens, Thermotoga maritima, Limosilactobacillus reuteri [Seo 2009a, Seo 2009b, Zhuge 2010, Elleuche 2013, Oh 2013, Qi 2013, Qi 2016, Jiang 2016, Lama 2015, Qi 2014, Durgapal 2014, Yun 2018, Apiwatanapiwat 2018]
- lr_0030; Limosilactobacillus reuteri [Stevens 2011]
- lr_1734; Limosilactobacillus reuteri [Stevens 2011]
- NADH-dependent 1,3-PD dehydrogenase; Clostridium butyricum [Yun 2018]
- NADH-dependent 1,3-propanediol oxidoreductase; Klebsiella pneumoniae [Durgapal 2014]
- NADH-linked 1,3-propanediol oxidoreductase; Klebsiella pneumoniae [Zhao 2009b]
- PDOR; Klebsiella pneumoniae, Citrobacter freundii, Levilactobacillus brevis, Pantoea agglomerans, Clostridium pasteurianum, Clostridium butyricum, Lentilactobacillus buchneri, Clostridium perfringens, Thermotoga maritima, Limosilactobacillus reuteri [Zheng 2004, Lin 2005, Nemeth 2008, Hao 2008a, Ma 2010a, Zhao 2009a, Chen 2009, Zhao 2009b, Hao 2008b, Qi 2013, Qi 2016, Jiang 2016, Qi 2014, Yun 2018]
- YqhD; Escherichia coli, Klebsiella pneumoniae [Tang 2009, Seo 2009b, Zhuge 2010, Durgapal 2014]

References:
[Johnson 1987] Johnson, E.A.; Lin, E.C.C. Klebsiella pneumoniae 1,3-propanediol:NAD+ oxidoreductase (1987), J. Bacteriol., 169, 2050-2054.
[Talarico 1990] Talarico, T.L.; Axelsson, L.T.; Novotny, J.; Fiuzat, M.; Dobrogosz, W.J. Utilization of glycerol as a hydrogen acceptor by Lactobacillus reuteri: purification of 1,3-propanediol:NAD+ oxidoreductase (1990), Appl. Environ. Microbiol., 56, 943-948.
[Sprenger 1989] Sprenger, G.A.; Hammer, B.A.; Johnson, E.A.; Lin, E.C.C. Anaerobic growth of Escherichia coli on glycerol by importing genes of the dha regulon from Klebsiella pneumoniae (1989), J. Gen. Microbiol., 135, 1255-1262.
[Daniel 1995] Daniel, R.; Boenigk, R.; Gottschalk, G. Purification of 1,3-propanediol dehydrogenase from Citrobacter freundii and cloning, sequencing, and overexpression of the corresponding gene in Escherichia coli (1995), J. Bacteriol., 177, 2151-2156.
[Luers 1997] Luers, F.; Seyfried, M.; Daniel, R.; Gottschalk, G. Glycerol conversion to 1,3-propanediol by Clostridium pasteurianum: cloning and expression of the gene encoding 1,3-propanediol dehydrogenase (1997), FEMS Microbiol. Lett., 154, 337-345.
[Malaoui 2000] Malaoui, H.; Marczak, R. Purification and characterization of the 1,3-propanediol dehydrogenase of Clostridium butyricum E5 (2000), Enzyme Microb. Technol., 27, 399-405.
[Veiga-da-Cunha 1992] Veiga-da-Cunha, M.; Foster, M.A. 1,3-Propanediol:NAD+ oxidoreductases of Lactobacillus brevis and Lactobacillus buchneri (1992), Appl. Environ. Microbiol., 58, 2005-2010.
[Zheng 2004] Zheng, Y.; Yang, C.; Baishan, F. Cloning and sequence analysis of the dhaT gene of the 1,3-propanediol regulon from Klebsiella pneumoniae (2004), Biotechnol. Lett., 26, 251-255.
[Schwarzenbacher 2003] Schwarzenbacher, R.; von Delft, F.; Canaves, J.M.; Brinen, L.S.; Dai, X.; Deacon, A.M.; Elsliger, M.A.; Eshaghi, S.; Floyd, R.; Godzik, A.; Grittini, C.; Grzechnik, S.K.; Guda, C.; Jaroszewski, L.; Karlak, C.; Klock, H.E.; Koesema, E.; Kovarik, J.S.; Kreusch, A.; Kuhn, P.; Lesley, S.A.; McMullan, D.; McPhillips, T.M.; Miller, M.A.; Miller, M.D.; Morse, A.; Moy, K.; Ouyang, J.; Page, R.; Robb, A.; Rodrigues, K.; Selby, T.L.; Spraggon, G.; Stevens, R.C.; van den Bedem, H.; Velasquez, J.; Vincent, J.; Wang, X.; West, B.; Wolf, G.; Hodgson, K.O.; Wooley, J.; Wilson, I.A. Crystal structure of an iron-containing 1,3-propanediol dehydrogenase (TM0920) from Thermotoga maritima at 1.3 A resolution (2003), Proteins, 54, 174-177.
[Nemeth 2003] Nemeth, A.; Kupcsulik, B.; Sevella, B. 1,3-Propanediol oxidoreductase production with Klebsiella pneumoniae DSM2026 (2003), World J. Microbiol. Biotechnol., 19, 659-663.
[Lin 2005] Lin, R.; Liu, H.; Hao, J.; Cheng, K.; Liu, D. Enhancement of 1,3-propanediol production by Klebsiella pneumoniae with fumarate addition (2005), Biotechnol. Lett., 27, 1755-1759.
[Gonzalez-Pajuelo 2006] Gonzalez-Pajuelo, M.; Meynial-Salles, I.; Mendes, F.; Soucaille, P.; Vasconcelos, I. Microbial conversion of glycerol to 1,3-propanediol: physiological comparison of a natural producer, Clostridium butyricum VPI 3266, and an engineered strain, Clostridium acetobutylicum DG1(pSPD5) (2006), Appl. Environ. Microbiol., 72, 96-101.
[Fenghuan 2005] Fenghuan, W.; Huijin, Q.; He, H.; Tan, T. High-level expression of the 1,3-propanediol oxidoreductase from Klebsiella pneumoniae in Escherichia coli (2005), Mol. Biotechnol., 31, 211-219.
[Wang 2007] Wang, F.; Qu, H.; Zhang, D.; Tian, P.; Tan, T. Production of 1,3-propanediol from glycerol by recombinant E. coli using incompatible plasmids system (2007), Mol. Biotechnol., 37, 112-119.
[Marcal 2007] Marcal, D.; Rego, A.T.; Fogg, M.J.; Wilson, K.S.; Carrondo, M.A.; Enguita, F.J. Crystallization and preliminary X-ray characterization of 1,3-propanediol dehydrogenase from the human pathogen Klebsiella pneumoniae (2007), Acta Crystallogr. Sect. F, 63, 249-251.
[Nemeth 2008] Nemeth, A.; Sevella, B. Development of a new bioprocess for production of 1,3-propanediol I.: modeling of glycerol bioconversion to 1,3-propanediol with Klebsiella pneumoniae enzymes (2008), Appl. Biochem. Biotechnol., 144, 47-58.
[Hao 2008a] Hao, J.; Wang, W.; Tian, J.; Li, J.; Liu, D. Decrease of 3-hydroxypropionaldehyde accumulation in 1,3-propanediol production by over-expressing dhaT gene in Klebsiella pneumoniae TUAC01 (2008), J. Ind. Microbiol. Biotechnol., 35, 735-741.
[Ma 2010a] Ma, Z.; Rao, Z.; Zhuge, B.; Fang, H.; Liao, X.; Zhuge, J. Construction of a Novel Expression System in Klebsiella pneumoniae and its Application for 1,3-Propanediol Production (2010), Appl. Biochem. Biotechnol., 162, 399-407.
[Tang 2009] Tang, X.; Tan, Y.; Zhu, H.; Zhao, K.; Shen, W. Microbial conversion of glycerol to 1,3-propanediol by an engineered strain of Escherichia coli (2009), Appl. Environ. Microbiol., 75, 1628-1634.
[Seo 2009a] Seo, M.Y.; Seo, J.W.; Heo, S.Y.; Baek, J.O.; Rairakhwada, D.; Oh, B.R.; Seo, P.S.; Choi, M.H.; Kim, C.H. Elimination of by-product formation during production of propane-1,3-diol in Klebsiella pneumoniae by inactivation of glycerol oxidative pathway (2009), Appl. Microbiol. Biotechnol., 84, 527-534.
[Seo 2009b] Seo, J.W.; Seo, M.Y.; Oh, B.R.; Heo, S.Y.; Baek, J.O.; Rairakhwada, D.; Luo, L.H.; Hong, W.K.; Kim, C.H. Identification and utilization of a 1,3-propanediol oxidoreductase isoenzyme for production of 1,3-propanediol from glycerol in Klebsiella pneumoniae (2009), Appl. Microbiol. Biotechnol., 85, 659-666.
[Zhao 2009a] Zhao, L.; Zheng, Y.; Ma, X.; Wei, D. Effects of over-expression of glycerol dehydrogenase and 1,3-propanediol oxidoreductase on bioconversion of glycerol into 1,3-propandediol by Klebsiella pneumoniae under micro-aerobic conditions (2009), Bioprocess Biosyst. Eng., 32, 313-320.
[Chen 2009] Chen, Z.; Liu, H.; Liu, D. Regulation of 3-hydroxypropionaldehyde accumulation in Klebsiella pneumoniae by overexpression of dhaT and dhaD genes (2009), Enzyme Microb. Technol., 45, 305-309.
[Marcal 2009] Marcal, D.; Rego, A.T.; Carrondo, M.A.; Enguita, F.J. 1,3-Propanediol dehydrogenase from Klebsiella pneumoniae: decameric quaternary structure and possible subunit cooperativity (2009), J. Bacteriol., 191, 1143-1151.
[Zhao 2009b] Zhao, L.; Ma, X.; Zheng, Y.; Zhang, J.; Wei, G.; Wei, D. Over-expression of glycerol dehydrogenase and 1,3-propanediol oxidoreductase in Klebsiella pneumoniae and their effects on conversion of glycerol into 1,3-propanediol in resting cell system (2009), J. Chem. Technol. Biotechnol., 84, 626-632.
[Hao 2008b] Hao, J.; Lin, R.; Zheng, Z.; Sun, Y.; Liu, D. 3-Hydroxypropionaldehyde guided glycerol feeding strategy in aerobic 1,3-propanediol production by Klebsiella pneumoniae (2008), J. Ind. Microbiol. Biotechnol., 35, 1615-1624.
[Jeyakanthan 2010] Jeyakanthan, J.; Thamotharan, S.; Panjikar, S.; Kitamura, Y.; Nakagawa, N.; Shinkai, A.; Kuramitsu, S.; Yokoyama, S. Expression, purification and X-ray analysis of 1,3-propanediol dehydrogenase (Aq_1145) from Aquifex aeolicus VF5 (2010), Acta Crystallogr. Sect. F, 66, 184-186.
[Zhuge 2010] Zhuge, B.; Zhang, C.; Fang, H.; Zhuge, J.; Permaul, K. Expression of 1,3-propanediol oxidoreductase and its isoenzyme in Klebsiella pneumoniae for bioconversion of glycerol into 1,3-propanediol (2010), Appl. Microbiol. Biotechnol., 87, 2177-2184.
[Ma 2010b] Ma, C.; Zhang, L.; Dai, J.; Xiu, Z. Relaxing the coenzyme specificity of 1,3-propanediol oxidoreductase from Klebsiella pneumoniae by rational design (2010), J. Biotechnol., 146, 173-178.
[Elleuche 2013] Elleuche, S.; Fodor, K.; Klippel, B.; von der Heyde, A.; Wilmanns, M.; Antranikian, G. Structural and biochemical characterisation of a NAD+-dependent alcohol dehydrogenase from Oenococcus oeni as a new model molecule for industrial biotechnology applications (2013), Appl. Microbiol. Biotechnol., 97, 8963-8975.
[Oh 2013] Oh, B.R.; Seo, J.W.; Heo, S.Y.; Luo, L.H.; Hong, W.K.; Park, D.H.; Kim, C.H. Efficient production of 1,3-propanediol from glycerol upon constitutive expression of the 1,3-propanediol oxidoreductase gene in engineered Klebsiella pneumoniae with elimination of by-product formation (2013), Bioprocess Biosyst. Eng., 36, 757-763.
[Stevens 2011] Stevens, M.J.; Vollenweider, S.; Meile, L.; Lacroix, C. 1,3-Propanediol dehydrogenases in Lactobacillus reuteri: impact on central metabolism and 3-hydroxypropionaldehyde production (2011), Microb. Cell Fact., 10, 61.
[Qi 2013] Qi, X.; Deng, W.; Wang, F.; Guo, Q.; Chen, H.; Wang, L.; He, X.; Huang, R. Molecular cloning, co-expression, and characterization of glycerol dehydratase and 1,3-propanediol dehydrogenase from Citrobacter freundii (2013), Mol. Biotechnol., 54, 469-474.
[Qi 2016] Qi, X.; Yun, J.; Qi, Y.; Zhang, H.; Wang, F.; Guo, Q.; Cao, Z. Expression and characterization of a novel 1,3-propanediol dehydrogenase from Lactobacillus brevis (2016), Appl. Biochem. Biotechnol., 179, 959-972.
[Jiang 2016] Jiang, W.; Wang, S.; Wang, Y.; Fang, B. Key enzymes catalyzing glycerol to 1,3-propanediol (2016), Biotechnol. Biofuels, 9, 57.
[Lama 2015] Lama, S.; Ro, S.; Seol, E.; Sekar, B.; Ainala, S.; Thangappan, J.; Song, H.; Seung, D.; Park, S. Characterization of 1,3-propanediol oxidoreductase (DhaT) from Klebsiella pneumoniae J2B (2015), Biotechnol. Bioprocess Eng., 20, 971-979.
[Qi 2014] Qi, X.; Zhu, J.; Luo, Y.; Lin, J.; Wang, X.; Ju, Z.; Chen, F.; Zhu, X.; Chen, H.; Sun, W.; Wang, L. Overexpression and characterization of the gene encoding 1,3-propanediol oxidoreductase of Citrobacter freundii (2014), Key Eng. Mater., 636, 121-124.
[Durgapal 2014] Durgapal, M.; Kumar, V.; Yang, T.H.; Lee, H.J.; Seung, D.; Park, S. Production of 1,3-propanediol from glycerol using the newly isolated Klebsiella pneumoniae J2B (2014), Bioresour. Technol., 159, 223-231 .
[Yun 2018] Yun, J.; Yang, M.; Magocha, T.A.; Zhang, H.; Xue, Y.; Zhang, G.; Qi, X.; Sun, W. Production of 1,3-propanediol using a novel 1,3-propanediol dehydrogenase from isolated Clostridium butyricum and co-biotransformation of whole cells (2018), Biores. Technol., 247, 838-843 .
[Apiwatanapiwat 2018] Apiwatanapiwat, W.; Vaithanomsat, P.; Thanapase, W.; Ratanakhanokchai, K.; Kosugi, A. Xylan supplement improves 1,3-propanediol fermentation by Clostridium butyricum (2018), J. Biosci. Bioeng., 125, 662-668 .